lysophosphatidylethanolamine
Sus scrofa, Comparative Toxicogenomics Database, MeSH C008301

Effects on cell and tissue processes:
- [Bungarotoxins affects metabolic process] which results in decreased abundance of lysophosphatidylethanolamine, in Serum (PMID 34343594)
- [deoxynivalenol affects regulation of cellular metabolic process] which results in decreased abundance of lysophosphatidylethanolamine, in Intestinal Mucosa, Cell Line (PMID 35307453)
- [deoxynivalenol affects regulation of metabolic process] which results in decreased abundance of lysophosphatidylethanolamine, in Serum (PMID 35307453)
